Possible Homo sapiens genes, matched automatically to the figure's text: ATF2, CREB3L4, PRKACG, CREM, ATF1, CREB1, MAP2K2, MAPK10, PCSK7, CREB3L2, CREB3, CREB3L3, CREB3L1, MAP2K1, PRKAR1A, MAPK8, MAPK9, NFKB1, CREB5, PRKAR2A, PRKAR2B, MAPK1, CCR5, PRKACB, PLA2G6, PRKAR1B, SPI1, MAPK14, MAPK11, MAPK3, PRKACA, IL1B, MAPK13, MAPK12

Caption: Signaling pathways required for encephalomyocarditis virus (EMCV) to stimulate pro-inflammatory gene expression in macrophages. The EMCV coat protein, devoid of viral RNA, activates CCR5-dependent signaling in macrophages within minutes of treatment. The transcription factor NF-κB is required for the expression of iNOS, COX-2, and IL-1β, and at least one additional pathway that is selective for one of these target genes. iNOS expression is controlled by iPLA2β and occurs through PKA-dependent activation of the transcription factor CREB. COX-2 expression is controlled by the MAP kinases p38 and JNK, whereas IL-1β expression is controlled by the MAP kinase ERK and transcription factor PU.1.
Paper: Macrophage Expression of Inflammatory Genes in Response to EMCV Infection. Zachary R. Shaheen, et al. Biomolecules. 2015 Sep;5(3):1938-1954. PMC4598781, F1
Pathway figure: Signaling pathways required for encephalomyocarditis virus (EMCV) to stimulate pro-inflammatory gene expression in macrophages
